A compound

Properties:
Formula: MgCl2
Exact mass: 93.9227
Mol weight: 95.21

Classification:
Anatomical Therapeutic Chemical (ATC) classification > A ALIMENTARY TRACT AND METABOLISM > A12 MINERAL SUPPLEMENTS > A12C OTHER MINERAL SUPPLEMENTS > A12CC Magnesium > A12CC01 this compound
Anatomical Therapeutic Chemical (ATC) classification > B BLOOD AND BLOOD FORMING ORGANS > B05 BLOOD SUBSTITUTES AND PERFUSION SOLUTIONS > B05X I.V. SOLUTION ADDITIVES > B05XA Electrolyte solutions > B05XA11 this compound
Drug groups > Gastrointestinal agent > DG01979  Magnesium containing preparation > DG00139  this compound

The compound described above: Magnesium chloride
KEGG compound C07755
Also called: Magnesium chloride anhydrous

Comment:
ATC code: A12CC01 B05XA11
Drug group: DG00139

Cross-references:
CAS: 7786-30-3
PubChem: 9957
ChEBI: 6636
J-GLOBAL: J43.880D
